lometrexol
Homo sapiens, Comparative Toxicogenomics Database, MeSH C045894

Interactions in context:
- Folic Acid inhibits the reaction [FOLR2 protein results in increased susceptibility to lometrexol] (PMID 16740727)
- FOLR2 protein results in increased susceptibility to lometrexol (PMID 16740727)
- lometrexol inhibits the reaction [SLC19A1 protein results in increased transport of Methotrexate] (PMID 21879757)
- SLC19A1 protein results in increased susceptibility to lometrexol (PMID 21879757)
- SLC46A1 protein results in increased susceptibility to lometrexol (PMID 21879757)
